Organism: Saccharomyces cerevisiae S288C
Source: Gene Ontology annotations (SGD)

Activated targets (1):
- KTR6 (S000005974), putative mannosyltransferase: target of enzyme activator activity, mutant phenotype, PMID 9459307

Protein: MNN4
Regulator gene: S000001684, Mnn4p
